RBM25: pathway-derived functional interactions
Reactome functional interaction network. Organism: Homo sapiens.

RBM25 acts on [catalysis, same complex, shared input] CCAR1, CDC40, CHERP, DDX42, DDX46, DHX15, DNAJC8, PHF5A, PPP1R8, PUF60, RBM17, RBM5, SF3A1, SF3A2, SF3A3, SF3B1, SF3B2, SF3B3, SF3B4, SF3B5, SF3B6, SMNDC1, SNRPA1, SNRPB2, SNRPN, TCERG1, U2SURP.
RBM25 acts on [catalysis, shared input] ACIN1, BUD13, MFAP1, PNN, PQBP1, PRPF38A, RBMX2, RNPS1, SAP18, SNIP1, UBL5, WBP11, WBP4, ZMAT2.
RBM25 acts on and is acted on by [catalysis, same complex, shared input] SNRPB, SNRPD1, SNRPD2, SNRPD3, SNRPE, SNRPF, SNRPG.
RBM25 is acted on by [expression control] TCF12.
RBM25 is functionally linked, without direction, to [same complex, shared input] ALYREF, DDX23, DDX39B, DDX5, DHX9, EFTUD2, FUS, GTF2F1, GTF2F2, HNRNPA1, HNRNPA2B1, HNRNPA3, HNRNPC, HNRNPD, HNRNPF, HNRNPH1, HNRNPH2, HNRNPK, HNRNPL, HNRNPM, HNRNPR, HNRNPU, HTATSF1, IK, LSM2, LSM3, LSM4, LSM5, LSM6, LSM7, LSM8, LUC7L3, MTREX, NCBP1, NCBP2, PCBP1, PCBP2, POLR2A, POLR2B, POLR2C, POLR2D, POLR2E, POLR2F, POLR2G, POLR2H, POLR2I, POLR2J, POLR2K, POLR2L, PPIH, PRP4K, PRPF3, PRPF31, PRPF4, PRPF40A, PRPF6, PRPF8, PTBP1, RBM10, RBM39, RBM42, RBM7, RBMX, SART1, SF1, SMU1, SNRNP200, SNRNP27, SNRNP40, SNRNP70, SNRPA, SNRPC, SNU13, SRRM1, SRRM2, SRRT, SRSF1, SRSF10, SRSF11, SRSF12, SRSF2, SRSF3, SRSF4, SRSF5, SRSF6, SRSF7, SRSF8, SRSF9, SUGP1, TRA2B, TXNL4A, U2AF1, U2AF1L4, U2AF2, USP39, YBX1.